4-(heptyloxy)phenol
organism not stated, Comparative Toxicogenomics Database, MeSH C527833

4-(heptyloxy)phenol binds to protein:
- AR (PMID 25349334)
